Organism: Marinomonas sp. (strain MWYL1)

Member: Elongation factor P, gene efp (Mmwyl1_0899), UniProt A6VTQ2
  Location: Cytoplasm
  Function: Involved in peptide bond synthesis. Alleviates ribosome stalling that occurs when 3 or more consecutive Pro residues or the sequence PPG is present in a protein, possibly by augmenting the peptidyl transferase activity of the ribosome. Modification of Lys-34 is required for alleviation.
  Evidence for the pathway: by sequence model
Member: Elongation factor protein EfpL, gene efpL (Mmwyl1_2075), UniProt A6VX18
  Location: Cytoplasm
  Function: Involved in peptide bond synthesis. Alleviates ribosome stalling at di-proline-containing sequences; in rare cases stalled nascent peptides lacking di-Pro can also be rescued.
  Evidence for the pathway: by sequence model

Pathway: polypeptide chain elongation (protein biosynthesis) in Marinomonas sp. (strain MWYL1).
